S-adenosyl-L-methionine biosynthesis in Burkholderia mallei (strain SAVP1)

Class: Amino-acid biosynthesis

Sub-pathway: S-adenosyl-L-methionine from L-methionine
Step 1 of 1: S-adenosylmethionine synthase, gene metK (BMASAVP1_A2924), UniProt A1V7L5, EC 2.5.1.6
  L-methionine + ATP + H2O = S-adenosyl-L-methionine + phosphate + diphosphate [RHEA:21080]
  Cofactors: Mg(2+), K(+)
  Location: Cytoplasm
  Evidence for the pathway: by sequence model
